Enzyme: nitrogenase
EC 1.18.6.1
Class: Oxidoreductases > Acting on iron-sulfur proteins as donors > With dinitrogen as acceptor
Systematic name: ferredoxin:dinitrogen oxidoreductase (ATP-hydrolysing, molybdenum-dependent)
Also called: reduced ferredoxin:dinitrogen oxidoreductase (ATP-hydrolysing)

Reaction:
8 reduced ferredoxin + 8 H+ + N2 + 16 ATP + 16 H2O = 8 oxidized ferredoxin + H2 + 2 NH3 + 16 ADP + 16 phosphate

Reactions in KEGG:
16 ATP + 16 H2O + 8 Reduced ferredoxin <=> 8 e- + 16 Orthophosphate + 16 ADP + 8 Oxidized ferredoxin (R00002)
2 e- + 2 H+ <=> Hydrogen (R00067)
Hydrazine + 2 e- + 2 H+ <=> 2 Ammonia (R00153)
Nitrogen + 2 e- + 2 H+ <=> Diimine (R02802)
Diimine + 2 e- + 2 H+ <=> Hydrazine (R04782)
Acetylene + Reduced ferredoxin + 2 H+ + ATP + H2O <=> Ethylene + Oxidized ferredoxin + ADP + Orthophosphate (R05496)
16 ATP + Nitrogen + 8 Reduced ferredoxin + 8 H+ + 16 H2O <=> 16 Orthophosphate + 16 ADP + 8 Oxidized ferredoxin + 2 Ammonia + Hydrogen (R05185)

Substrates:
reduced ferredoxin; H+; N2; ATP; H2O

Products:
oxidized ferredoxin; H2; NH3; ADP; phosphate

Pathways:
Chloroalkane and chloroalkene degradation (map00625)
Nitrogen metabolism (map00910)
Metabolic pathways (map01100)
Microbial metabolism in diverse environments (map01120)
Nitrogen cycle (map01310)

Comment:
Requires Mg2+. The enzyme is a complex of two components (namely dinitrogen reductase and dinitrogenase). Dinitrogen reductase is a [4Fe-4S] protein, which, in the presence of two molecules of ATP, transfers an electron from ferredoxin to the dinitrogenase component. Dinitrogenase is a molybdenum-iron protein that reduces dinitrogen to two molecules of ammonia in three successive two-electron reductions via diazene and hydrazine. The reduction is initiated by formation of hydrogen in stoichiometric amounts [2]. Acetylene is reduced to ethylene (but only very slowly to ethane), azide to nitrogen and ammonia, and cyanide to methane and ammonia. In the absence of a suitable substrate, hydrogen is slowly formed. Ferredoxin may be replaced by flavodoxin [see EC 1.19.6.1 nitrogenase (flavodoxin)]. The enzyme does not reduce CO (cf. EC 1.18.6.2, vanadium-dependent nitrogenase).

Orthologs:
nitrogenase molybdenum-iron protein alpha chain (nifD, K02586)
nitrogenase delta subunit (anfG, K00531)
nitrogenase molybdenum-iron protein beta chain (nifK, K02591)

History:
EC 1.18.6.1 created 1978 as EC 1.18.2.1, transferred 1984 to EC 1.18.6.1, modified 2005, modified 2018

References:
Zumft WG et al. Mechanism of nitrate reduction in Chlorella. Biochem Biophys Res Commun 36:980-6 (1969) PMID:4390523
Liang J and Burris RH. Hydrogen burst associated with nitrogenase-catalyzed reactions. Proc Natl Acad Sci U S A 85:9446-50 (1988) PMID:3200830
Dance I. The mechanism of nitrogenase. Computed details of the site and geometry of binding of alkyne and alkene substrates and intermediates. J Am Chem Soc 126:11852-63 (2004) PMID:15382920
Chan JM et al. Construction and characterization of a heterodimeric iron protein: defining roles for adenosine triphosphate in nitrogenase catalysis. Biochemistry 39:7221-8 (2000) PMID:10852721
